MNXR103628: RE2151

Reaction: UDP + 4-Oxo-9-cis-retinoyl-beta-glucuronide = UDP-alpha-D-glucuronate + 4-oxo-9-cis-retinoate + H(+)
Mass and charge balanced.
Compounds:
- UDP (MNXM1102128; chebi:58223), C9H11N2O12P2, charge -3, SMILES O=C1C=CN([C@@H]2O[C@H](COP(=O)([O-])OP(=O)([O-])[O-])[C@@H](O)[C@H]2O)C(=O)N1
- 4-Oxo-9-cis-retinoyl-beta-glucuronide (MNXM729398; chebi:177955), C26H34O9, charge 0, SMILES CC1=C(/C=C/C(C)=C\C=C\C(C)=C\C(=O)O[C@@H]2O[C@@H](C(=O)O)[C@@H](O)[C@@H](O)[C@H]2O)C(C)(C)C(=O)CC1
- UDP-alpha-D-glucuronate (MNXM1104890; chebi:58052), C15H19N2O18P2, charge -3, SMILES O=C1C=CN([C@@H]2O[C@H](COP(=O)([O-])OP(=O)([O-])O[C@H]3O[C@H](C(=O)[O-])[C@@H](O)[C@H](O)[C@H]3O)[C@@H](O)[C@H]2O)C(=O)N1
- 4-oxo-9-cis-retinoate (MNXM163202; biggM:CE5653), C20H25O3, charge -1, SMILES CC(C=CC1=C(C)CCC(=O)C1(C)C)=CC=CC(C)=CC(=O)[O-]
- H(+) (MNXM1; mnx:PROTON), H, charge 1, SMILES [H+]

The same reaction in each source database:
- BiGG RE2151R (RE2151): UDP C9H11N2O12P2 + 4-oxo-9-cis-retinoyl-beta-glucuronide = UDP-D-glucuronate + 4-oxo-9-cis-retinoate
